Kinetic measurements of one enzymatic reaction
Ovis aries: L-iditol 2-dehydrogenase (EC 1.1.1.14), SORD (P07846). Source: Substrate specificity of sheep liver sorbitol dehydrogenase (PMID 9461546).
  - reverse direction; tissue liver; pH 7.4, 23.5 °C; kcat/Km(L-Sorbitol) 430 M^-1 s^-1, concentration(NAD+) 0.001 M, Km(L-Sorbitol) 0.3 M, kcat 0.13 s^-1, concentration(L-Sorbitol) 0.06 to 1.5 M
  - reverse direction; tissue liver; pH 9.9, 23.5 °C; concentration(L-Sorbitol) 0.0334 to 0.835 M, Km(L-Sorbitol) 0.167 M, concentration(NAD+) 0.001 M, kcat/Km(L-Sorbitol) 1500 M^-1 s^-1, kcat 0.25 s^-1
Trichoderma reesei: L-arabinitol 4-dehydrogenase (EC 1.1.1.12), lad1 (Q96V44). Source: The metabolic role and evolution of L-arabinitol 4-dehydrogenase of Hypocrea jecorina (PMID 15128296).
  - forward direction; rate law Michaelis-Menten; recombinant; pH 7, 25 °C; Km(D-Sorbose) 0.115 ± 0.002 M, concentration(D-Sorbose) 0.01 to 0.1 M, Vmax 1e-09 ± 1e-11 mol s^-1 g^-1, kcat/Km(D-Sorbose) 0.01 ± 0.001 M^-1 s^-1, concentration(NADH) 0.0002 M, kcat 0.0016 ± 0.0001 s^-1

Reaction: NADH + H+ + D-Sorbose <-> NAD+ + L-Sorbitol (SABIO-RK)